Elliptocytosis, Hereditary
Organism: Homo sapiens
Source: DisGeNet, disease

Members (5):
EPB41, GYPC, SLC4A1, SPTA1, SPTB